A drug

[Properties]
* Component: Scutellaria root, Platycodon root, Gardenia fruit, Cnidium rhizome, Angelica dahurica root, Forsythia fruit, Coptis rhizome, Glycyrrhiza, Immature orange, Schizonepeta spike, Peppermint, (Glehnia root | Saposhnikovia root)

[Efficacy]
* Anti-acne

Name of this drug: Seijobofuto
KEGG drug D06996

[Classification]
* Therapeutic category of drugs in Japan > 5  Crude drugs and Chinese medicine formulations > 52  Traditional Chinese medicines > 520  Traditional Chinese medicines > 5200  Traditional Chinese medicines
* Classification of Japanese OTC drugs > Kampo preparations > 78 Kampo formulas (210 formulas)
* Risk category of Japanese OTC drugs > Second-class OTC drugs > TCM formulas > Seijobofuto
* Traditional Chinese Medicine in Japan > Formulas > Formulas for clearing heat > Formulas for clearing heat
* Traditional Chinese Medicine in Japan > Formulas > Formulas for pus discharge > Formulas for pus discharge

[Comment]
* Therapeutic category: 5200
* Product: D06996<JP>

[Cross-references]
* PubChem: 51091338
